SynGO synapse annotation of Erc1
Organism: Rattus norvegicus
Type: Gene Ontology causal activity model
Rationale: This publication provides multiple lines of evidence that ELKS1 is localized to the presynaptic active zone. -In subcellular fractionation assays from synaptosomes, ELKS1 was detected in an insoluble fraction highly enriched in active zone markers RIM and liprin (figure 4A). -In confocal microscopy imaging, a large portion of ELKS signal overlapped with the presynaptic markers RIM and synapsin (figure 5A-B). -Using immuno electron microscopy, ELKS was detected at active zones in hippocampal slices (figure 5C), and additional signal was detected throughout the nerve terminal observed . Note that although the article refers to the antibody used for immunocytochemistry as ELKS1 specific, it recognizes both ELKS1 and ELKS2. Extensive characterization of the antibody, including knockout controls, is provided in Liu et.al. 2014 and Held et. al. 2016. ELKS1 and ELKS2 are both expressed at synapses in these cultures (Held et.al. 2016).. Experimental description: Double immunofluorescence labeling of cultured rat hippocampal neurons (12 days in vitro) was carried out essentially as described (22) by using affinity-purified ERC1b antibodies (p224) and monoclonal antibodies to RIM1 or synapsin, with secondary antibodies coupled with Alexa Fluor 488 and 546 (Molecular Probes). Immunoelectron microscopy of brain sections was performed by using a preembedding 1.4-nm immunogold procedure with signal amplification with the HQ silver enhancement kit (Nanoprobes, Yaphank, NY) essentially as described (23).

Annotated activities:
1. activity of Erc1 [PMID 12391317]
   occurs in: presynaptic active zone cytoplasmic component (part of hippocampal formation) [PMID 12391317]

Gene products: Erc1